Organism: Homo sapiens
Category: Drug Action

Compounds and other labels in the diagram
Tafluprost

Pathway: Tafluprost Drug Metabolism Action Pathway (PW145843)